Endomembrane remodeling in SARS-CoV-2 infection
Endomembrane remodeling in SARS-CoV-2 infection. Di Chen, et al. Cell Insight. 2022 Jun;1(3):100031. PMC9112566, F1

The SARS-CoV-2 infection cycleSARS-CoV-2 virions attach to the host cell through the interaction between viral spike (S) protein and the plasma membrane receptor ACE2. The cell-surface protease TMPRSS2 mediates the cleavage of S protein, which further triggers fusion of the viral envelope with the plasma membrane and subsequent entry of viral genomic RNA. SARS-CoV-2 can also enter into the host cell by the endocytosis pathway, in which S protein is cleaved by lysosomal cysteine proteases (cathepsins; CTSB and CTSL). The viral positive-strand (+) RNA genome is translated to polyproteins PP1a and PP1ab, which are further processed into 16 non-structural proteins (NSP1-16). NSPs participate in the formation of viral transcription replication complexes (RTCs) in DMVs to facilitate viral RNA synthesis and processing. The DMVs serve as a platform for RNA synthesis and the storage of negative-stranded templates/double-stranded viral RNAs. Nascent viral RNA is transported to the ERGIC or single-membrane vesicles (SMVs) for assembly. Viral particles egress through the secretory pathway and/or the lysosomal exocytosis pathway.

Possible Homo sapiens genes, matched automatically to the figure's text: TMPRSS2, ACE2, CTSL, CTSB
